PI3K signalling and inhibition
Clinical Use of Molecular Biomarkers in Canine and Feline Oncology: Current and Future. Heike Aupperle-Lellbach, et al. Vet Sci. 2024 May;11(5). PMC11126050, F23

PI3K signalling and inhibition. The PI3K protein is composed of a regulatory subunit (p85) and a catalytic subunit (p110). There are three p110 isoforms: p110α (encoded by PIK3CA), p110β, and p110δ. PI3K signals through the AKT/mTOR downstream pathway, and this is essential for regulating multiple cellular functions. There are currently three classes of PI3K inhibitors that show activity against the p110α isoform: pan-PI3K inhibitors, dual PI3K/mTOR inhibitors, and p110α isoform-specific inhibitors

Candidate Homo sapiens genes, from OCR of the figure and alias matching: PIK3CA, PIK3CB, PIK3CD, PIK3CG, PIK3R3, PIK3R4, PIK3R5, PIK3R6, PIK3R1, PIK3R2, ARHGEF7, CBFA2T2, PPP1R13B, PPP1R12C, CUX1, SART3, MTOR, AKT1, AKT2, AKT3
